Galk1 (MGI:MGI:95730)
GO-CAM causal activity model. Organism: Mus musculus.

Annotated activities:
- Galk1 has galactokinase activity; occurs in heart [PMID 14741191]
- Galk1 has galactokinase activity [PMID 204065]
- Galk1 has galactokinase activity; occurs in liver [PMID 14741191]
- Galk1 acts causally upstream of or within beta-D-galactose catabolic process via UDP-galactose, Leloir pathway [PMID 10915771]
- Galk1 acts causally upstream of or within beta-D-galactose catabolic process via UDP-galactose, Leloir pathway (occurs in liver) [PMID 14741191]
- Galk1 acts causally upstream of or within galactose metabolic process [PMID 186024]
- Galk1 acts causally upstream of or within glycolytic process (occurs in heart) [PMID 14741191]
- Galk1 acts causally upstream of or within glycolytic process [PMID 10915771]
- Galk1 acts causally upstream of or within galactitol metabolic process [PMID 10915771]
- Galk1 acts causally upstream of or within beta-D-galactose catabolic process via UDP-galactose, Leloir pathway (occurs in heart) [PMID 14741191]
- Galk1 acts causally upstream of or within glycolytic process (occurs in liver) [PMID 14741191]
- Galk1 has protein binding; input Eif2ak2 [PMID 7519779]